STT3B, dolichyl-diphosphooligosaccharide--protein glycosyltransferase subunit STT3B (Arabidopsis thaliana)
============================================================

Lipid-related gene in the LIPID MAPS Proteome Database (LMP010161). Gene ID 840312. UniProt Q9FX21.

Synonyms: F12G12.5; F12G12_5; staurosporin and temperature sensitive 3-like b; STT3B
Alternate names: dolichyl-diphosphooligosaccharide--protein glycosyltransferase subunit STT3B
EC Number: 2.4.99.18
Summary: Encodes homolog of yeast STT3, a subunit of oligosaccharyltransferase.
Catalytic Activity: Dolichyl diphosphooligosaccharide + [protein]- L-asparagine = dolichyl diphosphate + a glycoprotein with the oligosaccharide chain attached by N-beta-D-glycosyl linkage to a protein L-asparagine.
Disruption Phenotype: No visible phenotype. {ECO:0000269 PubMed:12972670}.
Function: Catalytic subunit of the N-oligosaccharyl transferase (OST) complex which catalyzes the transfer of a high mannose oligosaccharide from a lipid-linked oligosaccharide donor to an asparagine residue within an Asn-X-Ser/Thr consensus motif in nascent polypeptide chains. N-glycosylation occurs cotranslationally and the complex associates with the Sec61 complex at the channel-forming translocon complex that mediates protein translocation across the endoplasmic reticulum (ER). SST3A seems to be involved in complex substrate specificity (By similarity). {ECO:0000250}.
Pathway: Protein modification; protein glycosylation.
Similarity: Belongs to the STT3 family. {ECO:0000305}.
Subcellular Location: Endoplasmic reticulum membrane {ECO:0000269 PubMed:16618929, ECO:0000269 PubMed:22923678}; Multi- pass membrane protein {ECO:0000269 PubMed:16618929, ECO:0000269 PubMed:22923678}.
Subunit: Component of the oligosaccharyltransferase (OST) complex. {ECO:0000250}.
Tissue Specificity: Expressed preferentially in the root but also in the shoot. {ECO:0000269 PubMed:12972670}.
KEGG pathways: N-Glycan biosynthesis; Protein processing in endoplasmic reticulum
GO function: oligosaccharyl transferase activity (IEA)
GO process: protein glycosylation (IEA)
GO component: endoplasmic reticulum (IDA); integral component of membrane (IEA); membrane (IDA); plasma membrane (IDA)
Domains: Oligosaccharyl transferase, STT3 subunit